PRDM10: pathway-derived functional interactions
Reactome functional interaction network. Organism: Homo sapiens.

PRDM10 is acted on by [expression control] RFX5.